PCDH20: pathway-derived functional interactions
Reactome functional interaction network. Organism: Homo sapiens.

PCDH20 is acted on by [catalysis, same complex, shared input] CTNNB1.
PCDH20 is functionally linked, without direction, to [same complex, shared input] ACTA1, ACTA2, ACTB, ACTBL2, ACTC1, ACTG1, ACTG2, CTNNA2.
PCDH20 is functionally linked, without direction, to [same complex] CTNNA1, CTNNA3, CTNNAL1.
PCDH20 is functionally linked, without direction, to [shared input] CDH1, CDH10, CDH11, CDH12, CDH13, CDH15, CDH16, CDH17, CDH18, CDH19, CDH20, CDH22, CDH23, CDH24, CDH3, CDH4, CDH5, CDH6, CDH7, CDH8, CDH9, CDHR1, CDHR2, CELSR1, CELSR2, CELSR3, DCHS1, FAT1, FAT2, PCDH1, PCDH10, PCDH11X, PCDH11Y, PCDH12, PCDH15, PCDH7, PCDH8, PCDH9, PCDHA1, PCDHA10, PCDHA11, PCDHA12, PCDHA13, PCDHA2, PCDHA3, PCDHA4, PCDHA5, PCDHA6, PCDHA7, PCDHA8, PCDHA9, PCDHAC1, PCDHAC2, PCDHB1, PCDHB10, PCDHB11, PCDHB12, PCDHB13, PCDHB14, PCDHB15, PCDHB16, PCDHB2, PCDHB3, PCDHB4, PCDHB5, PCDHB6, PCDHB7, PCDHB8, PCDHGA1, PCDHGA10, PCDHGA11, PCDHGA12, PCDHGA2, PCDHGA3, PCDHGA5, PCDHGA6, PCDHGA7, PCDHGA8, PCDHGB1, PCDHGB2, PCDHGB4, PCDHGB6, PCDHGB7, PCDHGC3, PCDHGC4, PCDHGC5.